Pathway: 3-deoxy-D-manno-octulosonate biosynthesis
Organism: Helicobacter pylori (strain J99 / ATCC 700824) (Campylobacter pylori J99)

Class: Carbohydrate biosynthesis

Sub-pathway: 3-deoxy-D-manno-octulosonate from D-ribulose 5-phosphate
Step 2 of 3: 2-dehydro-3-deoxyphosphooctonate aldolase, gene kdsA (jhp_0003), UniProt Q9ZN55, EC 2.5.1.55
  D-arabinose 5-phosphate + phosphoenolpyruvate + H2O = 3-deoxy-alpha-D-manno-2-octulosonate-8-phosphate + phosphate [RHEA:14053]
  Location: Cytoplasm
